# adenylate kinase (Adenylate kinase, ADK1, UniProt B3LG61)

Organism: Saccharomyces cerevisiae RM11-1a
EC: 2.7.4.3

## Reactions catalysed
Adenosine monophosphate => Adenosine triphosphate + Adenosine diphosphate

## Function
Catalyzes the reversible transfer of the terminal phosphate group between ATP and AMP. Plays an important role in cellular energy homeostasis and in adenine nucleotide metabolism. Adenylate kinase activity is critical for regulation of the phosphate utilization and the AMP de novo biosynthesis pathways.